Krt6b (MGI:MGI:1333768)
GO-CAM causal activity model. Organism: Mus musculus.

Annotated activities:
- Krt6b acts causally upstream of or within keratinization [PMID 15601842]
- Krt6b acts causally upstream of or within intermediate filament organization [PMID 15601842]
- Krt6b acts causally upstream of or within morphogenesis of an epithelium [PMID 15601842]